# Phosphatidylethanolamine Biosynthesis PE(13M5/9D5) (SMP0030389, PW031271)

Organism: Homo sapiens
Category: Metabolite Pathway / Metabolic

## Summary
Phosphatidylethanolamines (PE) are a class of phospholipids that incorporate a phosphoric acid headgroup into a diacylglycerol backbone. They are the second most abundant phospholipid in eukaryotic cell membranes, and contrary to phosphatidylcholine, it is concentrated with phosphatidylserine in the cell membrane's inner leaflet. In Homo sapiens, there exist two phosphatidylethanolamine biosynthesis pathways. In the visualization, all enzymes that are dark green in colour are membrane-localized. The first pathway synthesizes phosphatidylethanolamine from ethanolamine via the Kennedy pathway. First, the cytosol-localized enzyme choline/ethanolamine kinase catalyzes the conversion of choline into phosphocholine. Second, choline-phosphate cytidylyltransferase, localized to the endoplasmic reticulum membrane, catalyzes the conversion of phosphocholine to CDP-choline. Last, choline/ethanolaminephosphotransferase catalyzes phosphatidylcholine biosynthesis from CDP-choline. It requires either magnesium or manganese ions as cofactors. Phosphatidylethanolamine is also synthesized from phosphatidylserine at the mitochondrial inner membrane by phosphatidylserine decarboxylase. Phosphatidylserine, itself, is synthesized using a base-exchange reaction with phosphatidylcholine. This reaction is catalyzed by phosphatidylserine synthase which is located in the endoplasmic reticulum membrane.

## Proteins
Phosphatidylserine synthase 1 (PTDSS1, P48651); Phosphatidylserine decarboxylase proenzyme (PISD, Q9UG56); Ethanolamine-phosphate cytidylyltransferase (PCYT2, Q99447); Choline/ethanolaminephosphotransferase 1 (CEPT1, Q9Y6K0); Choline kinase alpha (CHKA, P35790)

## Metabolites
Adenosine diphosphate; Adenosine triphosphate; CDP-Ethanolamine; Carbon dioxide; Choline; Cytidine monophosphate; Cytidine triphosphate; DG(13M5/9D5/0:0); Ethanolamine; Hydrogen Ion; L-Serine; O-Phosphoethanolamine; PC(13M5/9D5); PE(13M5/9D5); PS(13M5/9D5); Pyrophosphate

## Reactions and transport
1. L-Serine + PC(13M5/9D5) => Choline + PS(13M5/9D5); catalyst: Phosphatidylserine synthase 1 (PTDSS1); EC 2.7.8.-
2. PS(13M5/9D5) => PE(13M5/9D5) + Carbon dioxide; catalyst: Phosphatidylserine decarboxylase proenzyme (PISD)
3. Ethanolamine + Adenosine triphosphate => Adenosine diphosphate + Hydrogen Ion + O-Phosphoethanolamine; catalyst: Choline kinase alpha (CHKA); EC 2.7.1.82
4. Cytidine triphosphate + O-Phosphoethanolamine => CDP-Ethanolamine + Pyrophosphate; catalyst: Ethanolamine-phosphate cytidylyltransferase (PCYT2); EC 2.7.7.14
5. CDP-Ethanolamine + DG(13M5/9D5/0:0) => Cytidine monophosphate + PE(13M5/9D5); catalyst: Choline/ethanolaminephosphotransferase 1 (CEPT1)

## Linked pathways
Phosphatidylcholine Biosynthesis via PC(13M5/9D5)

## References
PMID 22791820, PMID 10893425, PMID 19915674, PMID 1618328, PMID 16554811, PMID 15489334, PMID 9083101, PMID 14702039